Regulated operon: yybR
Organism: Bacillus subtilis 168
Source: DBTBS 4.1

Genes
Genes Synonyms Direction Genome position Function COG ID
yybR
- 4167622..4167999 COG1733K

Operon evidence: Northern blotting; upstream and downstream gene are on the opposite strand
Reference: BSORF

Promoters

No Data

Terminator

Terminator sequence Absolute position Position from stop codon Free energy [kcal/mol] Downstream of
AAATAGCAGCAAAGGGAACTCCTTTGCTGCTTGTTTTATTTCATT
     >>>>>>>>>>>   <<<<<<<<<<<
4167598..4167622
0..24
-19.1
yybR
